EC 5.4.99.7: Lanosterol synthase (BRENDA) (part 2 of 6)
Reaction: (3S)-2,3-epoxy-2,3-dihydrosqualene = lanosterol

Metals and ions:
- potassium phosphate (high concentrations stimulate); Saccharomyces cerevisiae [Hoshino 1991]

Activators (+):
- no protective action of steroid-3-ketoreductase towards OSC is necessary; Homo sapiens [Taramino 2010b]
- deoxycholate (the effective concentration range for enzyme activation is extremely narrow, around 0.1%. The enzyme activity may depend not only on the final concentration of sodium deoxycholate but also on its ratio to protein); Sus scrofa [Yamamoto 1969]
- Erg27p (required for activity of Erg7p); Saccharomyces cerevisiae [Teske 2008]
- jasmonate (LAS1 gene expression is induced by the application of jasmonate); Arabidopsis thaliana [Ohyama 2009]
- Rat liver cytosol carrier protein (enhances lanosterol synthase activity in placental microsomes); Homo sapiens [Tabacik 1973]
- S105 protein from rat liver (required for optimal activity. The S105 protein acts internally within the microsomal membrane system facilitating the access of substrate to specific enzyme sites); Rattus norvegicus [Saat 1976]
- steroid-3-ketoreductase; Saccharomyces cerevisiae [Taramino 2010b]
- Triton X-100 (0.05-0.15%, activates solubilized enzyme up to 300%); Rattus norvegicus [Kusano 1991]
- Triton X-100 (concentration range for optimal activity: 0.7-1.2%); Saccharomyces cerevisiae [Hoshino 1991]

Inhibitors (-):
- 3-alpha-D-galactopyranosyl-1,6-beta-D-galactopyranosyl-sn-glycerol has no inhibitory effect; Homo sapiens [Tanaka 2005]
- a high fat diet reduces OSC expression in the liver; Mus musculus [Dang 2009]
- antifungal activity of lanosterol synthase inhibitors; Candida albicans [Jolidon 1990]
- in solutions of low ionic strength the enzyme polymerizes to an inactive form; Sus scrofa [Yamamoto 1969]
- no inhibition: EDTA, diethyldicarbonate, phenylmethylsulfonyl fluoride; Saccharomyces cerevisiae [Hoshino 1991]
- no inhibition: cholesterol; Rattus norvegicus [Kusano 1991]
- oxidosqualene cyclase inhibitors as antimicrobial agents; Pneumocystis carinii, Rattus norvegicus, Trypanosoma brucei, Trypanosoma cruzi [Hinshaw 2003]
- (14-trans)-28-methylidene-2,3:14,15-dioxidoundecanorsqualene (IC50: 0.0004 mM); Sus scrofa [Viola 2000]
- (14-trans)-28-methylidene-2,3:14,15-dioxidoundecanorsqualene (IC50: 0.0015 mM); Saccharomyces cerevisiae [Viola 2000]
- (18E)-29-Methylidene-2,3-oxidohexanorsqualene (IC50: 0.0015 mM, irreversible; potent, irreversible); Saccharomyces cerevisiae [Ceruti 1998]
- (18E)-29-Methylidene-2,3-oxidohexanorsqualene (IC50: 0.0035 mM, irreversible; potent, irreversible); Sus scrofa [Ceruti 1998]
- (18E)-29-methylidene-2,3-oxidosqualene (IC50: 0.0015 mM); Saccharomyces cerevisiae [Viola 2000]
- (18E)-29-methylidene-2,3-oxidosqualene (IC50: 0.0035 mM); Sus scrofa [Viola 2000]
- (18E)-29-methylidene-20,21,22,23,24,30-hexanor-2,3-oxidosqualene (IC50: 0.03 mM); Saccharomyces cerevisiae [Ceruti 2002]
- (18E)-29-methylidene-20,21,22,23,24,30-hexanor-2,3-oxidosqualene (IC50: 0.05 mM); Sus scrofa [Ceruti 2002]
- (18Z)-29-Methylidene-2,3-oxidohexanorsqualene (IC50: 0.015 mM; potent, irreversible); Saccharomyces cerevisiae [Ceruti 1998]
- (18Z)-29-Methylidene-2,3-oxidohexanorsqualene (IC50: 0.02 mM; potent, irreversible); Sus scrofa [Ceruti 1998]
- (18Z)-29-methylidene-2,3-oxidosqualene (IC50: 0.0004 mM); Sus scrofa [Viola 2000]
- (18Z)-29-methylidene-2,3-oxidosqualene (IC50: 0.001 mM); Saccharomyces cerevisiae [Viola 2000]
- (18Z)-29-methylidene-20,21,22,23,24,30-hexanor-2,3-oxidosqualene (IC50: 0.05 mM); Saccharomyces cerevisiae [Ceruti 2002]
- (18Z)-29-methylidene-20,21,22,23,24,30-hexanor-2,3-oxidosqualene (IC50: 0.06 mM); Sus scrofa [Ceruti 2002]
- (2-trans)-1-methylidene-2,3-oxido-1'-norsqualene (IC50: 0.05 mM); Saccharomyces cerevisiae [Viola 2000]
- (2-trans)-1-methylidene-2,3-oxido-1'-norsqualene (IC50: 0.1 mM); Sus scrofa [Viola 2000]
- (22E)-24-methylidene-30-nor-2,3-oxidosqualene (IC50: above 0.1 mM); Saccharomyces cerevisiae, Sus scrofa [Ceruti 2002]
- (22Z)-24-methylidene-30-nor-2,3-oxidosqualene (IC50: above 0.1 mM); Saccharomyces cerevisiae, Sus scrofa [Ceruti 2002]
- (2E,6E)-10-(dimethylamino)-3,7-dimethyl-2,6-decadien-1-yl 3-biphenyl-4-ylpropyl ether (comparison with inhibitory effect on Pneumocystis carinii, Saccharomyces cerevisiae, and human enzyme); Trypanosoma cruzi [Galli 2007]
- (2E,6E)-10-(dimethylamino)-3,7-dimethyl-2,6-decadien-1-yl 3-biphenyl-4-ylpropyl ether (comparison with inhibitory effect on Trypanosoma cruzi, Pneumocystis carini, and human enzyme); Saccharomyces cerevisiae [Galli 2007]
- (2E,6E)-10-(dimethylamino)-3,7-dimethyl-2,6-decadien-1-yl 3-biphenyl-4-ylpropyl ether (comparison with inhibitory effect on Trypanosoma cruzi, Saccharomyces cerevisiae, and Pneumocystis carinii enzyme); Homo sapiens [Galli 2007]
- (2E,6E)-10-(dimethylamino)-3,7-dimethyl-2,6-decadien-1-yl 3-biphenyl-4-ylpropyl ether (comparison with inhibitory effect on Trypanosoma cruzi, Saccharomyces cerevisiae, and human enzyme); Pneumocystis carinii [Galli 2007]
- (2E,6E)-10-(dimethylamino)-3,7-dimethyl-2,6-decadien-1-yl 3-phenylpropyl ether (comparison with inhibitory effect on Pneumocystis carinii, Saccharomyces cerevisiae, and human enzyme); Trypanosoma cruzi [Galli 2007]
- (2E,6E)-10-(dimethylamino)-3,7-dimethyl-2,6-decadien-1-yl 3-phenylpropyl ether (comparison with inhibitory effect on Trypanosoma cruzi, Pneumocystis carini, and human enzyme); Saccharomyces cerevisiae [Galli 2007]
- (2E,6E)-10-(dimethylamino)-3,7-dimethyl-2,6-decadien-1-yl 3-phenylpropyl ether (comparison with inhibitory effect on Trypanosoma cruzi, Saccharomyces cerevisiae, and Pneumocystis carinii enzyme); Homo sapiens [Galli 2007]
- (2E,6E)-10-(dimethylamino)-3,7-dimethyl-2,6-decadien-1-yl 3-phenylpropyl ether (comparison with inhibitory effect on Trypanosoma cruzi, Saccharomyces cerevisiae, and human enzyme); Pneumocystis carinii [Galli 2007]
- (2E,6E)-10-(dimethylamino)-3,7-dimethyl-2,6-decadien-1-yl hexyl ether (comparison with inhibitory effect on Pneumocystis carinii, Saccharomyces cerevisiae, and human enzyme); Trypanosoma cruzi [Galli 2007]
- (2E,6E)-10-(dimethylamino)-3,7-dimethyl-2,6-decadien-1-yl hexyl ether (comparison with inhibitory effect on Trypanosoma cruzi, Pneumocystis carini, and human enzyme); Saccharomyces cerevisiae [Galli 2007]
- (2E,6E)-10-(dimethylamino)-3,7-dimethyl-2,6-decadien-1-yl hexyl ether (comparison with inhibitory effect on Trypanosoma cruzi, Saccharomyces cerevisiae, and Pneumocystis carinii enzyme); Homo sapiens [Galli 2007]
- (2E,6E)-10-(dimethylamino)-3,7-dimethyl-2,6-decadien-1-yl hexyl ether (comparison with inhibitory effect on Trypanosoma cruzi, Saccharomyces cerevisiae, and human enzyme); Pneumocystis carinii [Galli 2007]
- (3-trans-7E,11E,15E)-3,4:19,20-diepoxy-7,12,16,20-tetramethyl-1,7,11,15-henicosatetraene (IC50: 0.0015 mM); Saccharomyces cerevisiae [Viola 2000]
- (3-trans-7E,11E,15E)-3,4:19,20-diepoxy-7,12,16,20-tetramethyl-1,7,11,15-henicosatetraene (IC50: 0.0025 mM); Sus scrofa [Viola 2000]
- (3R,4S,7E)-15,16-epoxy-3-ethylthio-8,12,16-trimethyl-1,7,11-heptadecatrien-4-ol (IC50: 0.012 mM); Sus scrofa [Viola 2000]
- (3R,4S,7E)-15,16-epoxy-3-ethylthio-8,12,16-trimethyl-1,7,11-heptadecatrien-4-ol (IC50: 0.025 mM); Saccharomyces cerevisiae [Viola 2000]
- (3R,4S,7E,11E)-15,16-epoxy-8,12,16-trimethyl-3-phenylthio-1,7,11-heptadecatrien-4-ol (IC50: 0.0075 mM); Sus scrofa [Viola 2000]
- (3R,4S,7E,11E)-15,16-epoxy-8,12,16-trimethyl-3-phenylthio-1,7,11-heptadecatrien-4-ol (IC50: 0.04 mM); Saccharomyces cerevisiae [Viola 2000]
- (3R,4S,7E,11E,15E)-19,20-epoxy-3-ethylthio-7,12,16,20-tetramethyl-1,7,11,15-henicosatetraen-4-ol (IC50: 0.001 mM); Sus scrofa [Viola 2000]
- (3R,4S,7E,11E,15E)-19,20-epoxy-3-ethylthio-7,12,16,20-tetramethyl-1,7,11,15-henicosatetraen-4-ol (IC50: 0.0025 mM); Saccharomyces cerevisiae [Viola 2000]
- (4-Benzenesulfonyl-piperazin-1-yl)-(3,4,5,6-tetrahydro-2H-[1,4']bipyridinyl-4-yl)-methanone (IC50: 143 nM); Homo sapiens [Brown 2000]
- (4-Benzenesulfonyl-piperazin-1-yl)-(3,4,5,6-tetrahydro-2H-[1,4']bipyridinyl-4-yl)-methanone (IC50: 326 nM); Rattus norvegicus [Brown 2000]
- (4-bromophenyl)[4-[6-(cyclopropylmethylmethylamino)hexyloxy]phenyl]methanone (IC50: 31.8 nM); Homo sapiens [Dehmlow 2003]
- (4-bromophenyl)[4-[6-[(3-hydroxypropyl)methylamino]-hexyloxy]phenyl]methanone (IC50: 15.7 nM); Homo sapiens [Dehmlow 2003]
- (4aalpha,5alpha,6alpha,8abeta)-Decahydro-5,8a-dimethyl-2-(1,5,9-trimethyldecyl)-6-isoquinolinol (and simplified analogues); Rattus norvegicus [Barth 1996]
- (5E,9E)-13,14-epoxy-6,10,14-trimethyl-1-methylthio-1,5,9-pentadecatriene (IC50: 0.0015 mM); Saccharomyces cerevisiae [Ceruti 2001]
- (5E,9E)-13,14-epoxy-6,10,14-trimethyl-1-methylthio-1,5,9-pentadecatriene (IC50: 0.005 mM); Sus scrofa [Ceruti 2001]
- (5E,9E,13E)-17,18-epoxy-5,10,14,18-tetramethyl-1-methylthio-1,5,9,13-nonadecatetraene (IC50: 0.00005 mM); Saccharomyces cerevisiae [Ceruti 2001]
- (5E,9E,13E)-17,18-epoxy-5,10,14,18-tetramethyl-1-methylthio-1,5,9,13-nonadecatetraene (IC50: 0.001 mM); Sus scrofa [Ceruti 2001]
- (5E,9E,13E,17E)-21,22-epoxy-2,9,14,18,22-pentamethyl-5-(trimethylsilylethynyl)tricosa-2,5,9,13,17-pentaene (+ (5Z,9E,13E,17E)-21,22-epoxy-2,9,14,18,22-pentamethyl-5-(trimethylsilylethynyl)tricosa-2,5,9,13,17-pentaene, IC50: 0.06 mM); Sus scrofa [Ceruti 2002]
- (5E,9E,13E,17E)-21,22-epoxy-2,9,14,18,22-pentamethyl-5-vinyl-2,5,9,13,17-tricosapentaene (IC50: 0.018 mM); Saccharomyces cerevisiae [Ceruti 1998]
- (5E,9E,13E,17E)-21,22-epoxy-2,9,14,18,22-pentamethyl-5-vinyl-2,5,9,13,17-tricosapentaene (IC50: 0.032 mM); Sus scrofa [Ceruti 1998]
- (5E,9E,13E,17E)-21,22-epoxy-5-ethynyl-2,9,14,18,22-pentamethyltricosa-2,5,9,13,17-pentaene (+ (5Z,9E,13E,17E)-21,22-epoxy-5-ethynyl-2,9,14,18,22-pentamethyltricosa-2,5,9,13,17-pentaene, IC50: 0.02 mM); Sus scrofa [Ceruti 2002]
- (5E,9E,13E,17E)-21,22-epoxy-5-ethynyl-2,9,14,18,22-pentamethyltricosa-2,5,9,13,17-pentaene (+ (5Z,9E,13E,17E)-21,22-epoxy-5-ethynyl-2,9,14,18,22-pentamethyltricosa-2,5,9,13,17-pentaene, IC50: 0.05 mM); Saccharomyces cerevisiae [Ceruti 2002]
- (5Z,9E,13E,17E)-21,22-epoxy-2,9,14,18,22-pentamethyl-5-(trimethylsilylethynyl)tricosa-2,5,9,13,17-pentaene (+ (5E,9E,13E,17E)-21,22-epoxy-2,9,14,18,22-pentamethyl-5-(trimethylsilylethynyl)tricosa-2,5,9,13,17-pentaene, IC50: 0.06 mM); Sus scrofa [Ceruti 2002]
- (5Z,9E,13E,17E)-21,22-epoxy-5-ethynyl-2,9,14,18,22-pentamethyltricosa-2,5,9,13,17-pentaene (+ (5E,9E,13E,17E)-21,22-epoxy-5-ethynyl-2,9,14,18,22-pentamethyltricosa-2,5,9,13,17-pentaene, IC50: 0.02 mM); Sus scrofa [Ceruti 2002]
- (5Z,9E,13E,17E)-21,22-epoxy-5-ethynyl-2,9,14,18,22-pentamethyltricosa-2,5,9,13,17-pentaene (+ (5E,9E,13E,17E)-21,22-epoxy-5-ethynyl-2,9,14,18,22-pentamethyltricosa-2,5,9,13,17-pentaene, IC50: 0.05 mM); Saccharomyces cerevisiae [Ceruti 2002]
- (6E)-10-Aza-10,11-dihydrosqualene-2,3-epoxide; Candida albicans, Rattus norvegicus, Saccharomyces cerevisiae, Sus scrofa, Homo sapiens [Cattel 1995, Viola 1995]
- (6E)-10-Aza-10,11-dihydrosqualene-2,3-epoxide (IC50: 0.003 mM, at a protein concentration of 3 mg/ml); Candida albicans [Cattel 1998]
- (6E)-10-Aza-10,11-dihydrosqualene-2,3-epoxide (IC50: 0.0048 mM, at a protein concentration of 5 mg/ml); Rattus norvegicus [Cattel 1998]
- (6E)-10-Aza-10,11-dihydrosqualene-2,3-epoxide (IC50: 0.005 mM, at a protein concentration of 1 mg/ml); Sus scrofa [Cattel 1998]
- (6E)-10-Aza-10,11-dihydrosqualene-2,3-epoxide (IC50: 0.005 mM, at a protein concentration of 2 mg/ml); Saccharomyces cerevisiae [Cattel 1998]
- (6E,10E,14E,18E)-22,23-epoxy-2,10,15,19,23-pentamethyl-6-vinyl-2,6,10,14,18-tetracosapentaene (IC50: 0.004 mM); Sus scrofa [Ceruti 1998]
- (6E,10E,14E,18E)-22,23-epoxy-2,10,15,19,23-pentamethyl-6-vinyl-2,6,10,14,18-tetracosapentaene (IC50: 0.005 mM); Saccharomyces cerevisiae [Ceruti 1998]
- (6E,10E,14E,18E)-22,23-epoxy-6-ethynyl-2,10,15,19,23-pentamethyltetracosa-2,6,10,14,18-pentaene (+ (6Z,10E,14E,18E)-22,23-epoxy-6-ethynyl-2,10,15,19,23-pentamethyltetracosa-2,6,10,14,18-pentaene, IC50: 0.03 mM); Saccharomyces cerevisiae, Sus scrofa [Ceruti 2002]
- (6Z)-10-aza-10,11-dihydrosqualene-2,3-epoxide (IC50: above 0.02 mM, at a protein concentration of 5 mg/ml); Rattus norvegicus [Cattel 1998]
- (6Z)-10-aza-10,11-dihydrosqualene-2,3-epoxide (IC50: above 0.1 mM, at a protein concentration of 2 mg/ml); Saccharomyces cerevisiae [Cattel 1998]
- (6Z)-10-aza-10,11-dihydrosqualene-2,3-epoxide (IC50: above 0.1 mM, at a protein concentration of 3 mg/ml); Candida albicans [Cattel 1998]
- (6Z)-10-aza-10,11-dihydrosqualene-2,3-epoxide (poor); Sus scrofa [Viola 1995]
- (6Z,10E,14E,18E)-22,23-epoxy-2,10,15,19,23-pentamethyl-6-(2-methylthiovinyl)-2,6,10,14,18-tetracosapentaene (IC50: 0.0022 mM); Sus scrofa [Ceruti 2001]
- (6Z,10E,14E,18E)-22,23-epoxy-2,10,15,19,23-pentamethyl-6-(2-methylthiovinyl)-2,6,10,14,18-tetracosapentaene (IC50: 0.012 mM); Saccharomyces cerevisiae [Ceruti 2001]
- (6Z,10E,14E,18E)-22,23-epoxy-2,10,15,19,23-pentamethyl-6-vinyl-2,6,10,14,18-tetracosapentaene (IC50: 0.0004 mM); Sus scrofa [Ceruti 1998]
- (6Z,10E,14E,18E)-22,23-epoxy-2,10,15,19,23-pentamethyl-6-vinyl-2,6,10,14,18-tetracosapentaene (IC50: 0.001 mM); Saccharomyces cerevisiae [Ceruti 1998]
- (6Z,10E,14E,18E)-22,23-epoxy-6-ethynyl-2,10,15,19,23-pentamethyltetracosa-2,6,10,14,18-pentaene (+ (6E,10E,14E,18E)-22,23-epoxy-6-ethynyl-2,10,15,19,23-pentamethyltetracosa-2,6,10,14,18-pentaene, IC50: 0.03 mM); Saccharomyces cerevisiae, Sus scrofa [Ceruti 2002]
- (Z)-3-[4-(4-bromobenzoyl)phenacylidene]quinuclidine (IC50: 124 nM, oral and selective inhibition of cholesterol biosynthesis derived from enzyme inhibition); Rattus norvegicus [Brown 1999]
- (Z)-3-[4-(4-bromobenzoyl)phenacylidene]quinuclidine (IC50: 83 nM, oral and selective inhibition of cholesterol biosynthesis derived from enzyme inhibition); Homo sapiens [Brown 1999]
- 1,2-dilinoleoyl-3-(alpha-D-galactopyranosyl-1,6-beta-D-galactopyranosyl)-sn-glycerol (26% inhibition at 0.5 microM, no inhibition at 0.25 microM); Homo sapiens [Tanaka 2005]
- 1,2-dimyristoyl-3-(alpha-D-galactopyranosyl-1,6-beta-D-galactopyranosyl)-sn-glycerol (72% inhibition at 0.5 microM, 51% at 0.25 microM); Homo sapiens [Tanaka 2005]
- 1,2-dioleoyl-3-(alpha-D-galactopyranosyl-1,6-beta-D-galactopyranosyl)-sn-glycerol (57% inhibition at 0.5 microM, 42% at 0.25 microM); Homo sapiens [Tanaka 2005]
- 1,2-dipalmitoyl-3-(alpha-D-galactopyranosyl-1,6-beta-D-galactopyranosyl)-sn-glycerol (24% inhibition at 0.5 microM, 4% at 0.25 microM); Homo sapiens [Tanaka 2005]
- 1-(2-methyl-4-pyrimidinyl)-4-(1-(4-bromophenylsulfonyl)piperazin-4-ylcarbonyl)piperidine (76% inhibition at 0.001 mM, IC50: 398 nM); Rattus norvegicus [Brown 2000]
- 1-(2-methyl-4-pyrimidinyl)-4-(1-(4-bromophenylsulfonyl)piperazin-4-ylcarbonyl)piperidine (IC50: 112 nM); Homo sapiens [Brown 2000]
- 1-(2-oxazolinyl)-4-(1-(4-bromophenylsulfonyl)piperazin-4-ylcarbonyl)piperidine (87% inhibition at 0.001 mM); Rattus norvegicus [Brown 2000]
- 1-(2-pyrimidinyl)-4-(1-(4-bromophenylsulfonyl)piperazin-4-ylcarbonyl)piperidine (8% inhibition at 0.001 mM); Rattus norvegicus [Brown 2000]
- 1-(2-thiazolinyl)-4-(1-(4-bromophenylsulfonyl)piperazin-4-ylcarbonyl)piperidine (complete inhibition at 0.001 mM); Rattus norvegicus [Brown 2000]
- 1-(4-iodophenylsulfonyl)-4-(1-(4-pyridyl)piperidon-4-ylcarbonyl)piperazine (IC50: 82 nM); Rattus norvegicus [Brown 2000]
- 1-(4-pyrimidinyl)-4-(1-(4-bromophenylsulfonyl)piperazin-4-ylcarbonyl)piperidine (IC50: 37 nM); Homo sapiens [Brown 2000]
- 1-(4-pyrimidinyl)-4-(1-(4-bromophenylsulfonyl)piperazin-4-ylcarbonyl)piperidine (complete inhibition at 0.001 mM, IC50: 116 nM); Rattus norvegicus [Brown 2000]
- 1-[4-(trifluoromethoxy)phenylcarbonyl]-4-[4-(dimethylaminomethyl)phenylmeth yl]-piperazine; Homo sapiens [Fouchet 2008]
- 1-[4-chlorobenzyl]-4-[4-(pyridin-4-yl)phenylmethyl]-piperazine; Homo sapiens [Fouchet 2008]
- 1-[4-chlorophenylcarbonyl]-4-[4-(1-methyl-pyrazol-4-yl)phenylmethyl]-piperazine (inactive at 200 nM); Homo sapiens [Fouchet 2008]
- 1-[4-chlorophenylcarbonyl]-4-[4-(5-methyl-1,2,4-oxadiazol-3-yl)phenylmethyl]-piperazine (inactive at 200 nM); Homo sapiens [Fouchet 2008]
- 1-[4-chlorophenylcarbonyl]-4-[4-(dimethylaminomethyl)phenylmethyl]-piperazine; Homo sapiens [Fouchet 2008]
- 1-[4-chlorophenylcarbonyl]-4-[4-(imidazol-1-yl)phenylmethyl]-piperazine; Homo sapiens [Fouchet 2008]
- 1-[4-chlorophenylcarbonyl]-4-[4-(pyrazol-1-yl)phenylmethyl]-piperazine (inactive at 200 nM); Homo sapiens [Fouchet 2008]
- 1-[4-chlorophenylcarbonyl]-4-[4-(pyrazol-3-yl)phenylmethyl]-piperazine (inactive at 200 nM); Homo sapiens [Fouchet 2008]
- 1-[4-chlorophenylcarbonyl]-4-[4-(pyridin-4-yl)phenylmethyl]-piperazine; Homo sapiens [Fouchet 2008]
- 1-[4-chlorophenylsulfonyl]-4-[3-(pyridin-4-yl)phenylmethyl]-piperazine; Homo sapiens [Fouchet 2008]
- 1-[4-chlorophenylsulfonyl]-4-[4-(4-methylpiperazin-1-yl)phenylmethyl]-piperazine; Homo sapiens [Fouchet 2008]
- 1-[4-chlorophenylsulfonyl]-4-[4-(dimethylaminomethyl)phenylmethyl]-piperazine; Homo sapiens [Fouchet 2008]
- 1-[4-chlorophenylsulfonyl]-4-[4-(pyridin-4-yl)phenylmethyl]-piperazine; Homo sapiens [Fouchet 2008]
- 1-[4-methoxyphenylcarbonyl]-4-[4-(pyridin-4-yl)phenylmethyl]-piperazine; Homo sapiens [Fouchet 2008]
- 1-[4-trifluoroacetyl]-4-[4-(imidazol-1-yl)phenylmethyl]-piperazine (inactive at 200 nM); Homo sapiens [Fouchet 2008]
- 1-linolenoyl-2-palmitoyl-3-(alpha-D-galactopyranosyl-1,6-beta-D-galactopyranosyl)-sn-glycerol (26% inhibition at 0.5 microM, 5% inhibition at 0.25 microM); Homo sapiens [Tanaka 2005]
- 1-linoleoyl-2-linolenoyl-3-(alpha-D-galactopyranosyl-1,6-beta-D-galactopyranosyl)-sn-glycerol (45% inhibition at 0.5 microM, 18% at 0.25 microM); Homo sapiens [Tanaka 2005]
- 1-linoleoyl-2-myristoyl-3-(alpha-D-galactopyranosyl-1,6-beta-D-galactopyranosyl)-sn-glycerol (38% inhibition at 0.5 microM, 22% at 0.25 microM); Homo sapiens [Tanaka 2005]
- 1-linoleoyl-2-oleoyl-3-(alpha-D-galactopyranosyl-1,6-beta-D-galactopyranosyl)-sn-glycerol (31% inhibition at 0.5 microM, 8% at 0.25 microM); Homo sapiens [Tanaka 2005]
- 1-linoleoyl-2-palmitoyl-3-(alpha-D-galactopyranosyl-1,6-beta-D-galactopyranosyl)-sn-glycerol (27% inhibition at 0.5 microM, 3% at 0.25 microM); Homo sapiens [Tanaka 2005]
- 1-myristoyl-2-palmitoyl-3-(alpha-D-galactopyranosyl-1,6-beta-D-galactopyranosyl)-sn-glycerol (45% inhibition at 0.5 microM, 35% at 0.25 microM); Homo sapiens [Tanaka 2005]
- 1-oleoyl-2-linolenoyl-3-(alpha-D-galactopyranosyl-1,6-beta-D-galactopyranosyl)-sn-glycerol (29% inhibition at 0.5 microM, 7% at 0.25 microM); Homo sapiens [Tanaka 2005]
- 1-oleoyl-2-linoleoyl-3-(alpha-D-galactopyranosyl-1,6-beta-D-galactopyranosyl)-sn-glycerol (40% inhibition at 0.5 microM, 9% at 0.25 microM); Homo sapiens [Tanaka 2005]
- 1-oleoyl-2-palmitoyl-3-(alpha-D-galactopyranosyl-1,6-beta-D-galactopyranosyl)-sn-glycerol (46% inhibition at 0.5 microM, 24% at 0.25 microM); Homo sapiens [Tanaka 2005]
- 1-palmitoyl-2-linoleoyl-3-(alpha-D-galactopyranosyl-1,6-beta-D-galactopyranosyl)-sn-glycerol (20% inhibition at 0.5 microM, no inhibition at 0.25 microM); Homo sapiens [Tanaka 2005]
- 1-palmitoyl-2-oleoyl-3-(alpha-D-galactopyranosyl-1,6-beta-D-galactopyranosyl)-sn-glycerol (21% inhibition at 0.5 microM, 4% at 0.25 microM); Homo sapiens [Tanaka 2005]
- 10,15-desdimethyl-2,3-oxidosqualene; Saccharomyces cerevisiae [Wu 2008a]
- 10-desmethyl-2,3-oxidosqualene; Saccharomyces cerevisiae [Wu 2008a]
- 18,19-dihydro-29-methylidene-2,3-oxidosqualene (IC50: 0.1 mM); Sus scrofa [Ceruti 1998]
- 18-heptanor-2,3-oxidosqualene (IC50: 0.015 mM); Sus scrofa [Ceruti 1998]
- 18-heptanor-2,3-oxidosqualene (IC50: 0.07 mM); Saccharomyces cerevisiae [Ceruti 1998]
- 19-aza-18,19,22,23-tetrahydrosqualene-2,3-epoxide (IC50: 0.0015 mM); Sus scrofa [Cattel 1998]
- 19-aza-18,19,22,23-tetrahydrosqualene-2,3-epoxide (IC50: 0.0075 mM, protein concentration of 5 mg/ml); Rattus norvegicus [Cattel 1998]
- 19-aza-18,19,22,23-tetrahydrosqualene-2,3-epoxide (IC50: 0.022 mM, protein concentration of 3 mg/ml); Candida albicans [Cattel 1998]
- 19-aza-18,19,22,23-tetrahydrosqualene-2,3-epoxide (IC50: 0.035 mM, at a protein concentration of 2 mg/ml); Saccharomyces cerevisiae [Cattel 1998]
- 19-Aza-18,19,22,3-tetrahydrosqualene-2,3-epoxide; Candida albicans, Homo sapiens, Rattus norvegicus, Saccharomyces cerevisiae [Viola 1995]
- 19-Aza-18,19,22,3-tetrahydrosqualene-2,3-epoxide (noncompetitive); Sus scrofa [Viola 1995]
- 19-Aza-18,19,22,3-tetrahydrosqualene-2,3-epoxide N-oxide; Candida albicans, Homo sapiens, Saccharomyces cerevisiae [Viola 1995]
- 19-Aza-18,19,22,3-tetrahydrosqualene-2,3-epoxide N-oxide (poor, competitive); Sus scrofa [Viola 1995]
- 19-Azasqualene; Candida albicans, Rattus norvegicus, Saccharomyces cerevisiae, Sus scrofa [Cattel 1995, Jolidon 1990]
- 19-Azasqualene-2,3-epoxide; Candida albicans, Rattus norvegicus, Saccharomyces cerevisiae, Sus scrofa [Cattel 1995]
- 2,2-dimethyl-3-[(3E,7E,11E,15E)-3,7,12,16,20-pentamethylhenicosa-3,7,11,15,19-pentaen-1-yl]aziridine; Sus scrofa [Dean 1967]
- 2,3,18,19-Dioxidosqualene stereoisomers; Sus scrofa [Abad 1996]
- 2,3-Epoxy-10-aza-10,11-dehydrosqualene (6E isomer strongly inhibits enzyme in both cell cultures and microsomes; 6Z isomer has no effect on microsomal enzyme); Saccharomyces cerevisiae [Balliano 1993]
- 2,3-Epoxy-10-aza-10,11-dehydrosqualene (6E isomer strongly inhibits enzyme in both cell cultures and microsomes; weak inhibition by 6Z isomer); Candida albicans [Balliano 1993]
- 2-[(4E,8E)-12,13-epoxy-5,9,13-trimethyl-4,8-tetradecadienylidene]-1,3-dithiane (IC50: 0.0025 mM); Saccharomyces cerevisiae [Ceruti 2001]
- 2-[(4E,8E)-12,13-epoxy-5,9,13-trimethyl-4,8-tetradecadienylidene]-1,3-dithiane (IC50: 0.006 mM); Sus scrofa [Ceruti 2001]
- 2-[(4E,8E,12E)-16,17-epoxy-4,9,13,17-tetramethyl-4,8,12-octadecatrienylidene]-1,3-benzodithiole (IC50: 0.0035 mM); Saccharomyces cerevisiae [Ceruti 2001]
- 2-[(4E,8E,12E)-16,17-epoxy-4,9,13,17-tetramethyl-4,8,12-octadecatrienylidene]-1,3-benzodithiole (IC50: 0.012 mM); Sus scrofa [Ceruti 2001]
- 2-[(4E,8E,12E)-16,17-epoxy-4,9,13,17-tetramethyl-4,8,12-octadecatrienylidene]-1,3-dithiane (IC50: 0.00017 mM); Saccharomyces cerevisiae [Ceruti 2001]
- 2-[(4E,8E,12E)-16,17-epoxy-4,9,13,17-tetramethyl-4,8,12-octadecatrienylidene]-1,3-dithiane (IC50: 0.00035 mM); Sus scrofa [Ceruti 2001]
- 2-[(4E,8E,12E,16E)-20,21-epoxy-4,8,13,17,21-pentamethyl-4,8,12,16-docosatetraenylidene]-1,3-dithiane (IC50: 0.035 mM); Saccharomyces cerevisiae [Ceruti 2001]
- 2-[(4E,8E,12E,16E)-20,21-epoxy-4,8,13,17,21-pentamethyl-4,8,12,16-docosatetraenylidene]-1,3-dithiane (IC50: 0.1 mM); Sus scrofa [Ceruti 2001]
- 2-Aza-2,3-dihydrosqualene; Rattus norvegicus [Cattel 1995]
- 2-Aza-2,3-dihydrosqualene (0.01 mM, 70% inhibition; IC50: 10 mM); Saccharomyces cerevisiae [Cattel 1998]
- 2-Aza-2,3-dihydrosqualene (0.01 mM, 70% inhibition; IC50: 6.5 mM); Candida albicans [Cattel 1998]
- 2-Aza-2,3-dihydrosqualene (0.01 mM, 70% inhibition; IC50: 7.5 mM); Rattus norvegicus [Cattel 1998]
- 2-Aza-2,3-dihydrosqualene (IC50: 2.3 mM, pig microsomes. IC50: 0.15 mM, solubilized enzyme); Sus scrofa [Cattel 1998]
- 2-aza-2,3-dihydrosqualene alcohol; Rattus norvegicus [Cattel 1995]
- 2-Aza-2,3-dihydrosqualene N-oxide; Rattus norvegicus [Cattel 1995]
- 2-Aza-2,3-dihydrosqualene N-oxide (IC50: 16 mM); Saccharomyces cerevisiae [Cattel 1998]
- 2-Aza-2,3-dihydrosqualene N-oxide (IC50: 3.7 mM); Rattus norvegicus [Cattel 1998]
- 2-Aza-2,3-dihydrosqualene N-oxide (IC50: 7 mM, pig microsomes. IC50: 3.3 mM, solubilized enzyme); Sus scrofa [Cattel 1998]
- 22,23-Epoxy-2-aza-2,3-dihydrosqualene (slight); Rattus norvegicus [Cattel 1995]
- 22,23-epoxy-2-aza-2,3-dihydrosqualene-N-oxide (0.01 mM, 14% inhibition); Rattus norvegicus [Cattel 1998]
- 27,28-bisnoroxidosqualene (irreversible inhibition); Sus scrofa [Hoshino 2012]
- 27-norsqualene; Sus scrofa [Hoshino 2012]
- 28-noroxidosqualene; Sus scrofa [Hoshino 2012]
- 29-methylidene-2,3-oxidohexanorsqualene; Saccharomyces cerevisiae [Shi 1994]
- 29-norsqualene; Sus scrofa [Hoshino 2012]
- 3-(3,7-Dimethyl-octadeca-3,7,11,15-tetraenyl)-2,2-dimethyl-oxirane (IC50: 0.0015 mM); Saccharomyces cerevisiae [Ceruti 2002]
- 3-(3,7-Dimethyl-octadeca-3,7,11,15-tetraenyl)-2,2-dimethyl-oxirane (IC50: 0.0035 mM); Sus scrofa [Ceruti 2002]
- 3-(biphenyl-4-yloxy)-N,N-dimethylpropan-1-amine (IC50: 0.016 mM); Pneumocystis carinii [Hinshaw 2003]
- 3-(biphenyl-4-yloxy)-N,N-dimethylpropan-1-amine (IC50: 280 nM); Trypanosoma brucei [Hinshaw 2003]
- 3-(biphenyl-4-yloxy)-N,N-dimethylpropan-1-amine (IC50: 750 nM); Trypanosoma cruzi [Hinshaw 2003]
- 3-[(4-chlorobenzoyl)-4-phenoxy]quinuclidin-3-ol; Homo sapiens, Rattus norvegicus [Brown 1999]
- 3-[(4-chlorobenzoyl)-4-phenoxy]quinuclidine; Homo sapiens, Rattus norvegicus [Brown 1999]
- 3-[(4-chlorobenzoyl)-4-phenoxy]quinuclidine (IC50: 160 nM); Rattus norvegicus [Hinshaw 2003]
- 3-[2-(4-bromobenzophenone)ethynyl]quinuclidin-3-ol; Homo sapiens, Rattus norvegicus [Brown 1999]
- 3-[Methyl-(4,8,13,17,21-pentamethyl-docosa-4,8,12,16,20-pentaenyl)-amino]-propan-1-ol (0.01 mM, 2% inhibition); Rattus norvegicus [Cattel 1998]
- 3-beta-(beta-dimethylaminoethoxy)-androst-5en-17one (DMAE-DHA); Pneumocystis carinii, Saccharomyces cerevisiae, Trypanosoma cruzi [Oliaro-Bosso 2004]
- 3-carboxy-4-nitrophenyldithio-1,1',2-tris-nor-squalene; Saccharomyces cerevisiae [Cattel 1998]
- 3beta-(2-diethylaminoethoxy)androst-5-en-17-one hydrochloride (U18666A); Homo sapiens [Duniec-Dmuchowski 2009]
- 4,4,10beta-trimethyl-trans-decal-3beta-ol (specific inhibitor); Mesocricetus auratus [Chang 1979]
- 4-(4-bromobenzoyl)-1-(1-(4-pyridyl)piperidin-4-ylcarbonyl)piperazine (96% inhibition at 0.001 mM); Rattus norvegicus [Brown 2000]
- 4-(4-bromophenylmethyl)-1-(1-(4-pyridyl)piperidin-4-ylcarbonyl)piperazine (complete inhibition at 0.001 mM); Rattus norvegicus [Brown 2000]
- 4-chloro-N-(4-{4-[(dimethylamino)methyl]phenyl}cyclohexyl)-N-methylbenzamide (BIBX 79); Homo sapiens [Duniec-Dmuchowski 2009]
- 6-desmethyl-2,3-oxidosqualene; Saccharomyces cerevisiae [Wu 2008a]
- 7-(4-allylmethylamino-but-2-ynyloxy)chromen-2-one; Pneumocystis carinii, Saccharomyces cerevisiae, Trypanosoma cruzi [Oliaro-Bosso 2004]
- 7-(morpholinyl-N-hexyloxy)chromen-2-one; Pneumocystis carinii, Saccharomyces cerevisiae, Trypanosoma cruzi [Oliaro-Bosso 2004]
- 7-(morpholinyl-N-octanyloxy)chromen-2-one; Pneumocystis carinii, Saccharomyces cerevisiae, Trypanosoma cruzi [Oliaro-Bosso 2004]
- 7-(piperidinyl-N-hexyloxy)chromen-2-one; Pneumocystis carinii, Saccharomyces cerevisiae, Trypanosoma cruzi [Oliaro-Bosso 2004]
- 7-[10-(allylmethylamino)-decyloxy]chromen-2-one; Pneumocystis carinii, Saccharomyces cerevisiae, Trypanosoma cruzi [Oliaro-Bosso 2004]
- 7-[4'-(N-diethylamino)-but-2-ynyloxy]chromen-2-one; Pneumocystis carinii, Saccharomyces cerevisiae, Trypanosoma cruzi [Oliaro-Bosso 2004]
- 7-[4'-(N-pyrrolidyn)-but-2-ynyloxy]chromen-2-one; Pneumocystis carinii, Saccharomyces cerevisiae, Trypanosoma cruzi [Oliaro-Bosso 2004]
- 7-[6-(allylmethylamino)-hexyloxy]-chromen-2-one; Pneumocystis carinii, Saccharomyces cerevisiae, Trypanosoma cruzi [Oliaro-Bosso 2004]
- 7-[8'(dimethylamino-N-octyloxy)]chromen-2-one; Pneumocystis carinii, Saccharomyces cerevisiae, Trypanosoma cruzi [Oliaro-Bosso 2004]
- [19-(3,3-Dimethyl-oxiranyl)-4,8,13,17-tetramethyl-nonadeca-4,8,12,16-tetraenyl]-dimethyl-amine (0.01 mM, 8% inhibition); Rattus norvegicus [Cattel 1998]
- [4'-(6-allyl-methyl-amino-hexyloxy)-2'-fluoro-phenyl]-(4-bromo-phenyl)-methanone fumarate (RO0488071); Homo sapiens, Sus scrofa [Huff 2005]
- [4'-(6-allyl-methyl-amino-hexyloxy)-2'-fluoro-phenyl]-(4-bromophenyl)-methanone fumarate (Ro 48-8071); Homo sapiens [Duniec-Dmuchowski 2009]
- [4-(1-azabicyclo[2.2.2]oct-3-yloxy)phenyl](4-chlorophenyl)methanone (IC50: 22 nM); Trypanosoma brucei [Hinshaw 2003]
- [4-(1-azabicyclo[2.2.2]oct-3-yloxy)phenyl](4-chlorophenyl)methanone (IC50: 400 nM); Trypanosoma cruzi [Hinshaw 2003]
- [4-(1-azabicyclo[2.2.2]oct-3-yloxy)phenyl](4-chlorophenyl)methanone (IC50: 92 nM); Pneumocystis carinii [Hinshaw 2003]
- [4-(4-Bromo-benzenesulfonyl)-piperazin-1-yl]-(3,4,5,6-tetrahydro-2H-[1,4']bipyridinyl-4-yl)-methanone (IC50: 161 nM); Homo sapiens [Brown 2000]
- [4-(4-Bromo-benzenesulfonyl)-piperazin-1-yl]-(3,4,5,6-tetrahydro-2H-[1,4']bipyridinyl-4-yl)-methanone (IC50: 228 nM); Rattus norvegicus [Brown 2000]
- [4-[6-(allylmethylamino)hexyloxy]-2-hydroxyphenyl](4-bromophenyl)methanone (IC50: 6.3 nM); Homo sapiens [Dehmlow 2003]
- [4-[6-(allylmethylamino)hexyloxy]-2-methoxyphenyl](4-bromophenyl)methanone (IC50: 4.6 nM); Homo sapiens [Dehmlow 2003]
- [4-[6-(allylmethylamino)hexyloxy]-2-methylaminophenyl](4-bromophenyl)methanone (IC50: 4.1 nM); Homo sapiens [Dehmlow 2003]
- [4-[6-(allylmethylamino)hexyloxy]-2-methylsulfanylphenyl](4-bromophenyl)methanone (IC50: 6.2 nM); Homo sapiens [Dehmlow 2003]
- [4-[6-(allylmethylamino)hexyloxy]phenyl](4-bromophenol)methanone (IC50: 5.4 nM); Homo sapiens [Dehmlow 2003]
- [4-[6-(allylmethylamino)hexyloxy]phenyl](4-nitrophenyl)methanone (IC50: 1.9 nM); Homo sapiens [Dehmlow 2003]
- [4-[6-(allylmethylamino)hexyloxy]phenyl]-(4-fluorophenyl)methanone (IC50: 6.7 nM); Homo sapiens [Dehmlow 2003]
- [4-[6-(allylmethylamino)hexyloxy]phenyl]phenylmethanone (IC50: 22.5 nM); Homo sapiens [Dehmlow 2003]

References:
[Dean 1967] Dean, P.D.G.; Ortiz de Montellano, P.R.; Bloch, K.; Corey, E.J. A soluble 2,3-oxidosqualene sterol cyclase (1967), J. Biol. Chem., 242, 3014-3015.
[Yamamoto 1969] Yamamoto, S.; Lin, K.; Bloch, K. Some properties of the microsomal 2,3-oxidosqualene sterol cyclase (1969), Proc. Natl. Acad. Sci. USA, 63, 110-117.
[Balliano 1993] Balliano, G.; Milla, P.; Ceruti, M.; Viola, F.; Carrano, L.; Cattel, L. Differential inhibition of fungal oxidosqualene cyclase by 6E and 6Z isomers of 2,3-epoxy-10-aza-10,11-dihydrosqualene (1993), FEBS Lett., 320, 203-206.
[Shi 1994] Shi, Z.; Buntel, C.J.; Griffin, J.H. Isolation and characterization of the gene encoding 2,3-oxidosqualene-lanosterol cyclase from Saccharomyces cerevisiae (1994), Proc. Natl. Acad. Sci. USA, 91, 7370-7374.
[Tabacik 1973] Tabacik, C.; Descomps, B.; Crastles de Paulet, A. The squalene epoxide-cyclase activity of human term placenta (1973), FEBS Lett., 34, 238-242.
[Saat 1976] Saat, Y.A.; Bloch, K.E. Effect of a supernatant protein on microsomal squalene epoxidase and 2,3-oxidosqualene-lanosterol cyclase (1976), J. Biol. Chem., 251, 5155-5160.
[Chang 1979] Chang, T.Y.; Schiavoni, E.S.; McCrae, K.R.; Nelson, J.A.; Spencer, T.A. Inhibition of cholesterol biosynthesis in Chinese hamster ovary cells by 4,4,10beta-trimethyl-trans-decal-3beta-ol (1979), J. Biol. Chem., 254, 11258-11263.
[Hoshino 1991] Hoshino, T.; Williams, H.J.; Chung, Y.; Ian Scott, A. Partial purification and characterization of oxidosqualene-lanosterol cyclase from baker's yeast (1991), Tetrahedron, 47, 5925-5932.
[Abad 1996] Abad, J.L.; Guardiola, M.; Casas, J.; Sanchez-Baeza, F.; Messeguer, A. 2,3,18,19-Dioxidosqualene stereoisomers: characterization and activity as inhibitors of purified pig liver 2,3-oxidosqualene-lanosterol cyclase (1996), J. Org. Chem., 61, 7603-7607.
[Cattel 1995] Cattel, L.; Ceruti, M.; Balliano, G.; Viola, F.; Grosa, G.; Rocco, F.; Brusa, P. 2,3-Oxidosqualene cyclase: from azasqualenes to new site-directed inhibitors (1995), Lipids, 30, 235-246.
[Viola 1995] Viola, F.; Brusa, P.; Balliano, G.; Ceruti, M.; Boutaud, O.; Schuber, F.; Cattel, L. Inhibition of 2,3-oxidosqualene cyclase and sterol biosynthesis by 10- and 19-azasqualene derivatives (1995), Biochem. Pharmacol., 50, 787-796.
[Jolidon 1990] Jolidon, S.; Polak, A.M.; Guerry, P.; Hartman, P.G. Inhibitors of 2,3-oxidosqualene lanosterol-cyclase as potential antifungal agents (1990), Biochem. Soc. Trans., 18, 47-48.
[Kusano 1991] Kusano, M.; Abe, I.; Sankawa, U.; Ebizuka, Y. Purification and some properties of squalene 2,3-epoxide: lanosterol cyclase from rat liver (1991), Chem. Pharm. Bull., 39, 239-241.
[Barth 1996] Barth, M.M.; Binet, J.L.; Thomas, D.M.; de Fornel, D.C.; Samreth, S.; Schuber, F.J.; Renaut, P.P. Structural and stereoelectronic requirements for the inhibition of mammalian oxidosqualene cyclase by substituted isoquinoline derivatives (1996), J. Med. Chem., 39, 2302-2312.
[Ceruti 1998] Ceruti, M.; Rocco, F.; Viola, F.; Balliano, G.; Milla, P.; Arpicco, S.; Cattel, L. 9-Methylidine-2,3-oxidosqualene derivatives as stereospecific mechanism-based inhibitors of liver and yeast oxidosqualene cyclase (1998), J. Med. Chem., 41, 540-554.
[Ceruti 2001] Ceruti, M.; Balliano, G.; Rocco, F.; Milla, P.; Arpicco, S.; Cattel, L.; Viola, F. Vinyl sulfide derivatives of truncated oxidosqualene as selective inhibitors of oxidosqualene and squalene-hopene cyclases (2001), Lipids, 36, 629-636.
[Viola 2000] Viola, F.; Balliano, G.; Milla, P.; Cattel, L.; Rocco, F.; Ceruti, M. Stereospecific syntheses of trans-vinyldioxidosqualene and 3-hydroxysulfide derivatives, as potent and time-dependent 2,3-oxidosqualene cyclase inhibitors (2000), Bioorg. Med. Chem., 8, 223-232.
[Cattel 1998] Cattel, L.; Ceruti, M. Inhibitors of 2,3-oxidosqualene cyclase as tools for studying the mechanism and function of the enzyme (1998), Crit. Rev. Biochem. Mol. Biol., 33, 353-373.
[Ceruti 2002] Ceruti, M.; Viola, F.; Balliano, G.; Milla, P.; Roma, G.; Grossi, G.; Rocco, F. Synthesis of (E)- and (Z)-29-methylidyne-2,3-oxidosqualene derivatives as inhibitors of liver and yeast oxidosqualene cyclase (2002), J. Chem. Soc. Perkin Trans., 1, 1477-1486.
[Brown 1999] Brown, G.R.; Hollinshead, D.M.; Stokes, E.S.; Clarke, D.S.; Eakin, M.A.; Foubister, A.J.; Glossop, S.C.; Griffiths, D.; Johnson, M.C.; McTaggart, F.; Mirrlees, D.J.; Smith, G.J.; Wood, R. Quinuclidine inhibitors of 2,3-oxidosqualene cyclase-lanosterol synthase: optimization from lipid profiles (1999), J. Med. Chem., 42, 1306-1311.
[Brown 2000] Brown, G.R.; Hollinshead, D.M.; Stokes, E.S.; Waterson, D.; Clarke, D.S.; Foubister, A.J.; Glossop, S.C.; McTaggart, F.; Mirrlees, D.J.; Smith, G.J.; Wood, R. A novel series of 4-piperidinopyridine and 4-piperidinopyrimidine inhibitors of 2,3-oxidosqualene cyclase-lanosterol synthase (2000), J. Med. Chem., 43, 4964-4972.
[Dehmlow 2003] Dehmlow, H.; Aebi, J.D.; Jolidon, S.; Ji, Y.H.; von der Mark, E.M.; Himber, J.; Morand, O.H. Synthesis and structure-activity studies of novel orally active non-terpenoic 2,3-oxidosqualene cyclase inhibitors (2003), J. Med. Chem., 46, 3354-3370.
[Hinshaw 2003] Hinshaw, J.C.; Suh, D.Y.; Garnier, P.; Buckner, F.S.; Eastman, R.T.; Matsuda, S.P.; Joubert, B.M.; Coppens, I.; Joiner, K.A.; Merali, S.; Nash, T.E.; Prestwich, G.D. Oxidosqualene cyclase inhibitors as antimicrobial agents (2003), J. Med. Chem., 46, 4240-4243.
[Tanaka 2005] Tanaka, R.; Sakano, Y.; Nagatsu, A.; Shibuya, M.; Ebizuka, Y.; Goda, Y. Synthesis of digalactosyl diacylglycerols and their structure-inhibitory activity on human lanosterol synthase (2005), Bioorg. Med. Chem. Lett., 15, 159-162.
[Oliaro-Bosso 2004] Oliaro-Bosso, S.; Viola, F.; Matsuda, S.; Cravotto, G.; Tagliapietra, S.; Balliano, G. Umbelliferone aminoalkyl derivatives as inhibitors of oxidosqualene cyclases from Saccharomyces cerevisiae, Trypanosoma cruzi, and Pneumocystis carinii (2004), Lipids, 39, 1007-1012.
[Huff 2005] Huff, M.W.; Telford, D.E. Lord of the rings--the mechanism for oxidosqualene:lanosterol cyclase becomes crystal clear (2005), Trends Pharmacol. Sci., 26, 335-340.
[Galli 2007] Galli, U.; Oliaro-Bosso, S.; Taramino, S.; Venegoni, S.; Pastore, E.; Tron, G.C.; Balliano, G.; Viola, F.; Sorba, G. Design, synthesis, and biological evaluation of new (2E,6E)-10-(dimethylamino)-3,7-dimethyl-2,6-decadien-1-ol ethers as inhibitors of human and Trypanosoma cruzi oxidosqualene cyclase (2007), Bioorg. Med. Chem. Lett., 17, 220-224.
[Teske 2008] Teske, B.; Taramino, S.; Bhuiyan, M.S.; Kumaraswami, N.S.; Randall, S.K.; Barbuch, R.; Eckstein, J.; Balliano, G.; Bard, M. Genetic analyses involving interactions between the ergosterol biosynthetic enzymes, lanosterol synthase (Erg7p) and 3-ketoreductase (Erg27p), in the yeast Saccharomyces cerevisiae (2008), Biochim. Biophys. Acta, 1781, 359-366.
[Fouchet 2008] Fouchet, M.H.; Donche, F.; Martin, C.; Bouillot, A.; Junot, C.; Boullay, A.B.; Potvain, F.; Magny, S.D.; Coste, H.; Walker, M.; Issandou, M.; Dodic, N. Design and evaluation of a novel series of 2,3-oxidosqualene cyclase inhibitors with low systemic exposure, relationship between pharmacokinetic properties and ocular toxicity (2008), Bioorg. Med. Chem., 16, 6218-6232.
[Wu 2008a] Wu, T.K.; Chang, C.H.; Liu, Y.T.; Wang, T.T. Saccharomyces cerevisiae oxidosqualene-lanosterol cyclase: a chemistry-biology interdisciplinary study of the proteins structure-function-reaction mechanism relationships (2008), Chem. Rec., 8, 302-325.
[Dang 2009] Dang, H.; Liu, Y.; Pang, W.; Wang, N.; Shyy, J.Y.; Zhu, Y. Suppression of 2,3-oxidosqualene cyclase by high-fat diet contributes to liver X receptor-alpha -mediated improvement of hepatic lipid profile (2009), J. Biol. Chem., 284, 6218-6226.
[Ohyama 2009] Ohyama, K.; Suzuki, M.; Kikuchi, J.; Saito, K.; Muranaka, T. Dual biosynthetic pathways to phytosterol via cycloartenol and lanosterol in Arabidopsis (2009), Proc. Natl. Acad. Sci. USA, 106, 725-730.
[Duniec-Dmuchowski 2009] Duniec-Dmuchowski, Z.; Fang, H.L.; Strom, S.C.; Ellis, E.; Runge-Morris, M.; Kocarek, T.A. Human pregnane X receptor activation and CYP3A4/CYP2B6 induction by 2,3-oxidosqualene:lanosterol cyclase inhibition (2009), Drug Metab. Dispos., 37, 900-908.
[Taramino 2010b] Taramino, S.; Teske, B.; Oliaro-Bosso, S.; Bard, M.; Balliano, G. Divergent interactions involving the oxidosqualene cyclase and the steroid-3-ketoreductase in the sterol biosynthetic pathway of mammals and yeasts (2010), Biochim. Biophys. Acta, 1801, 1232-1237.
[Hoshino 2012] Hoshino, T.; Chiba, A.; Abe, N. Lanosterol biosynthesis: the critical role of the methyl-29 group of 2,3-oxidosqualene for the correct folding of this substrate and for the construction of the five-membered D ring (2012), Chemistry, 18, 13108-13116.